Regulog: AcrR - Enterobacteriales
Species: Enterobacteriales
Database: RegPrecise 3
Biological process: Multidrug resistance
Effector: Rhodamine 6G; Ethidium bromide; Proflavin
Regulator family: TetR
Regulator type: Transcription factor
Regulation mode: repressor
Genomes: Salmonella typhimurium LT2 (3 genes); Yersinia pestis KIM (3 genes); Erwinia carotovora subsp. atroseptica SCRI1043 (3 genes); Photorhabdus luminescens subsp. laumondii TTO1 (3 genes); Klebsiella pneumoniae subsp. pneumoniae MGH 78578 (3 genes); Citrobacter koseri ATCC BAA-895 (3 genes); Serratia proteamaculans 568 (3 genes); Enterobacter sp. 638 (3 genes); Edwardsiella tarda EIB202 (3 genes); Escherichia coli str. K-12 substr. MG1655 (3 genes); Proteus mirabilis HI4320 (3 genes); Erwinia amylovora ATCC 49946 (3 genes)
Most common sites: TACATACATTTGTGAATGTATGTA, TACATACATTCACAAATGTATGTA, TACATACATTTATGGATGTATGTA, TACATACATCCATAAATGTATGTA, TACATACATTCACGAATGTATGTA, TACATACATTCGTGAATGTATGTA

Regulated gene orthologs, most conserved first:
- acrA (acriflavine resistance protein A): 12 of 12 genomes (STM0476, y1050, ECA1170, plu3851, KPN_00444, CKO_02688, Spro_1127, Ent638_0943, ETAE_1011, b0463, PMI0132, EAM_1017)
- acrB (acriflavin resistance protein B): 12 of 12 genomes (STM0475, y1049, ECA1169, plu3852, KPN_00443, CKO_02689, Spro_1126, Ent638_0942, ETAE_1010, b0462, PMI0131, EAM_1016)
- acrR (acrAB operon repressor): 12 of 12 genomes (STM0477, y1051, ECA1171, plu3850, KPN_00445, CKO_02687, Spro_1128, Ent638_0944, ETAE_1012, b0464, PMI0133, EAM_1018)
